3-(2,2,2-trimethylhydrazine)propionate
Rattus norvegicus, Comparative Toxicogenomics Database, MeSH C050147

3-(2,2,2-trimethylhydrazine)propionate results in decreased expression of mRNA:
- Ppargc1a, Tfam (PMID 27559315)

3-(2,2,2-trimethylhydrazine)propionate affects the expression of mRNA:
- Ppargc1b (PMID 27559315)

Interactions in context:
- SLC22A5 protein results in increased uptake of 3-(2,2,2-trimethylhydrazine)propionate (PMID 18981167)

Effects on cell and tissue processes:
- 3-(2,2,2-trimethylhydrazine)propionate affects aerobic respiration, in Muscle, Skeletal (PMID 27559315)
- 3-(2,2,2-trimethylhydrazine)propionate results in decreased carnitine biosynthetic process, in Liver (PMID 27559315)
- 3-(2,2,2-trimethylhydrazine)propionate results in decreased carnitine biosynthetic process, in Heart (PMID 27559315)
- 3-(2,2,2-trimethylhydrazine)propionate results in decreased carnitine biosynthetic process, in Plasma (PMID 27559315)
- 3-(2,2,2-trimethylhydrazine)propionate results in decreased carnitine biosynthetic process, in Muscle, Skeletal (PMID 27559315)
- [3-(2,2,2-trimethylhydrazine)propionate affects response to activity] which affects creatine kinase activity, in Plasma (PMID 27559315)
- 3-(2,2,2-trimethylhydrazine)propionate results in decreased cytochrome-c oxidase activity, in Muscle, Skeletal, Mitochondria (PMID 27559315)
- 3-(2,2,2-trimethylhydrazine)propionate results in decreased glutathione biosynthetic process, in Muscle, Skeletal (PMID 27559315)
- 3-(2,2,2-trimethylhydrazine)propionate affects response to activity (PMID 27559315)
- [3-(2,2,2-trimethylhydrazine)propionate affects response to activity] which affects the abundance of Lactic Acid, in Plasma (PMID 27559315)
- [3-(2,2,2-trimethylhydrazine)propionate affects response to activity] which affects the abundance of Lactic Acid, in Muscle, Skeletal (PMID 27559315)
- 3-(2,2,2-trimethylhydrazine)propionate results in decreased succinate dehydrogenase (ubiquinone) activity, in Muscle, Skeletal, Mitochondria (PMID 27559315)
